Fer family
Class: enzyme

Members:
1. FER tyrosine kinase: FER (FER tyrosine kinase)
2. FES proto-oncogene, tyrosine kinase: FES (FES proto-oncogene, tyrosine kinase)